Organism: Homo sapiens
Type: enzyme
EC: 2.7.1.67
General function: Involved in binding
Specific function: Acts on phosphatidylinositol (PtdIns) in the first committed step in the production of the second messenger inositol- 1,4,5,-trisphosphate
Domains: PI3_PI4_kinase (PF00454), PI3Ka (PF00613)

## Pathways
Inositol phosphate metabolism (map00562); Joubert syndrome (SMP00582); Phosphatidylinositol Phosphate Metabolism (SMP00463)

## Associated metabolites
Adenosine triphosphate; ADP

## Gene Ontology
Function: phosphotransferase activity, alcohol group as acceptor; inositol or phosphatidylinositol kinase activity; kinase activity; transferase activity, transferring phosphorus-containing groups; transferase activity; catalytic activity; binding
Process: metabolic process; biological regulation; regulation of biological process; regulation of cellular process; signal transduction; organophosphate metabolic process; phospholipid metabolic process; phosphoinositide phosphorylation; phosphoinositide metabolic process; glycerophospholipid metabolic process; phosphoinositide-mediated signaling; second-messenger-mediated signaling; intracellular signal transduction

## References
PMID 15489334, PMID 18669648, PMID 19690332, PMID 18691976, PMID 19369195, PMID 10591208, PMID 19413330, PMID 19534553, PMID 7961848, PMID 10101268

Protein: Phosphatidylinositol 4-kinase alpha (gene PI4KA, UniProt P42356, HMDBP01411, locus 22q11.21); also called PI4-kinase alpha, PI4K-alpha, PtdIns-4-kinase alpha